MNXR133622: glucuronosyltransferase

Reaction: UDP + Scopoletin O-glucuronide = UDP-alpha-D-glucuronate + scopoletin
Not balanced or not checked.
Compounds:
- UDP (MNXM1102128; chebi:58223), C9H11N2O12P2, charge -3, SMILES O=C1C=CN([C@@H]2O[C@H](COP(=O)([O-])OP(=O)([O-])[O-])[C@@H](O)[C@H]2O)C(=O)N1
- Scopoletin O-glucuronide (MNXM169091; sabiorkM:23105)
- UDP-alpha-D-glucuronate (MNXM1104890; chebi:58052), C15H19N2O18P2, charge -3, SMILES O=C1C=CN([C@@H]2O[C@H](COP(=O)([O-])OP(=O)([O-])O[C@H]3O[C@H](C(=O)[O-])[C@@H](O)[C@H](O)[C@H]3O)[C@@H](O)[C@H]2O)C(=O)N1
- scopoletin (MNXM3357; chebi:17488), C10H8O4, charge 0, SMILES COC1=C(O)C=C2OC(=O)C=CC2=C1
EC numbers: 2.4.1.17 (glucuronosyltransferase)

The same reaction in each source database:
- SABIO-RK 8012: UDPglucuronate + Scopoletin = UDP + Scopoletin O-glucuronide
